3-deoxy-D-manno-octulosonate biosynthesis in Protochlamydia amoebophila (strain UWE25)

Class: Carbohydrate biosynthesis

Sub-pathway: 3-deoxy-D-manno-octulosonate from D-ribulose 5-phosphate
Step 2 of 3: 2-dehydro-3-deoxyphosphooctonate aldolase, gene kdsA (pc0362), UniProt Q6MEB3, EC 2.5.1.55
  D-arabinose 5-phosphate + phosphoenolpyruvate + H2O = 3-deoxy-alpha-D-manno-2-octulosonate-8-phosphate + phosphate [RHEA:14053]
  Location: Cytoplasm
  Evidence for the pathway: by sequence model
